Kinetic measurements of one enzymatic reaction
Agaricus bisporus: monophenol monooxygenase (EC 1.14.18.1).
  - forward direction; rate law Michaelis-Menten; pH 6.8, 25 °C; kcat/Km(Tyramine) 5.1e+04 ± 4000 M^-1 s^-1, Vmax 9.833e-08 ± 5e-09 M s^-1, kcat 25.9 ± 1.1 s^-1, Km(Tyramine) 0.00051 ± 2e-05 M, concentration(unknown compound) 3.8e-09 M
Mucuna pruriens var. utilis: tyrosine 3-monooxygenase (EC 1.14.16.2). Source: Identification and optimization of tyrosine hydroxylase activity in Mucuna pruriens DC. var. utilis (PMID 20300771).
  - forward direction; tissue leaf; cofactor 6,7-Dimethyl-tetrahydropteridine; rate law Michaelis-Menten; pH 7, 37 °C; concentration(6,7-Dimethyl-tetrahydropteridine) 0.0002 M, Vmax 0.001683 mol s^-1 g^-1, Km(Tyramine) 0.0011 M, concentration(unknown compound) 0.004 mg/ml, concentration(Tyramine) 0.00015 to 0.0048 M
Pholiota nameko: monophenol monooxygenase (EC 1.14.18.1), tyr1 (A7BHQ9). Source: Purification, characterization, and molecular cloning of tyrosinase from Pholiota nameko (PMID 17617709).
  - forward direction; tissue fruit body
  values for wildtype, 25.0 °C: kcat/Km(Tyramine) 1.12e+06 M^-1 s^-1

Reaction: O2 + Tyramine <-> H2O + Dopamine (SABIO-RK)
MetaNetX Reaction: MNXR130692